Pathway figure: PI3K signaling pathway profoundly influences immune responses triggered by cancer vaccines by modulating the tumor microenvironment and immune cell activities
Paper: Targeting PI3K Signaling to Overcome Tumor Immunosuppression: Synergistic Strategies to Enhance Cancer Vaccine Efficacy. Ran Cui, et al. Vaccines (Basel). 2025 Mar;13(3). PMC11946485, F4

Caption: The PI3K signaling pathway profoundly influences immune responses triggered by cancer vaccines by modulating the tumor microenvironment and immune cell activities. Activation of PI3K/Akt signaling in Tregs and MDSCs promotes their proliferation and immunosuppressive functions, facilitated by factors like TGF-β, PD-1, CTLA-1, IL-6, Arg-1, and iNOS, which inhibit APCs and T cell activation. PI3K inhibitors can counteract these effects by inhibiting Tregs and MDSCs, thereby enhancing APC function and promoting T cell activation. When combined with cancer vaccines, PI3K inhibitors foster early synergy, improving antigen presentation and stimulating prolonged immune responses. Moreover, combining PI3K inhibitors with immune checkpoint inhibitors can reduce T cell depletion and boost sustained immune responses, thereby enhancing the efficacy and durability of cancer vaccines
